Protein-arginine deiminase type-3 (gene PADI3, UniProt Q9ULW8, HMDBP00677, locus 1p36.13); also called Peptidylarginine deiminase III, Protein-arginine deiminase type III

Organism: Homo sapiens
EC: 3.5.3.15
Location: Cytoplasm
General function: Involved in protein-arginine deiminase activity
Specific function: Catalyzes the deimination of arginine residues of proteins.
Domains: PAD (PF03068), PAD_M (PF08527), PAD_N (PF08526)

Reactions:
Protein L-arginine + Water = protein L-citrulline + Ammonia (experimental data)

Associated metabolites:
Calcium; Ammonia; Water; Citrulline (PMID 16671893, 15150696, 11069618); L-Arginine

Gene Ontology:
Biological process: peptidyl-citrulline biosynthetic process from peptidyl-arginine
Cellular component: nucleus; cytoplasm
Component: cell part; cytoplasm; intracellular part
Function: protein-arginine deiminase activity; ion binding; hydrolase activity; hydrolase activity, acting on carbon-nitrogen (but not peptide) bonds, in linear amidines; calcium ion binding; hydrolase activity, acting on carbon-nitrogen (but not peptide) bonds; catalytic activity; binding; metal ion binding; cation binding
Molecular function: calcium ion binding; protein-arginine deiminase activity
Process: peptidyl-amino acid modification; protein modification process; macromolecule modification; peptidyl-arginine modification; peptidyl-citrulline biosynthetic process from peptidyl-arginine; metabolic process; macromolecule metabolic process

References:
PMID 15489334, PMID 16710414, PMID 16959974, PMID 15087120, PMID 11069618